Gentisate Degradation

ModelSEED biochemistry holds 4 reactions in this class.

Broader classes: Aromatic Compound Degradation; Degradation/Utilization/Assimilation

Pathways whose reactions all fall in this class (2):
- gentisate degradation I (3 reactions)
- gentisate degradation II (2 reactions)